Reaction: D-glutamine = L-glutamine
Mass and charge balanced.
Compounds:
- D-glutamine (MNXM1819; chebi:58000), C5H10N2O3, charge 0, SMILES NC(=O)CC[C@@H]([NH3+])C(=O)[O-]
- L-glutamine (MNXM37; chebi:58359), C5H10N2O3, charge 0, SMILES NC(=O)CC[C@H]([NH3+])C(=O)[O-]

The same reaction in each source database:
- KEGG: L-Glutamine <=> D-Glutamine
- MetaCyc: L-glutamine <=> D-glutamine
- Rhea: L-glutamine = D-glutamine
- ModelSEED: L-Glutamine = D-Glutamine

Names: glutamine racemase; L-Glutamine racemase; R00579; amino-acid racemase
EC numbers: 5.1.1.10 (amino-acid racemase)
Source identifiers: KEGG R00579, MetaCyc RXN1G01-46, Rhea 59276, ModelSEED rxn00417
MetaNetX MNXR106589
